Cefepime
KEGG compound C08111

## Properties
Formula: C19H24N6O5S2
Exact mass: 480.1250
Mol weight: 480.57

## Comment
Same as: D02376

## Cross-references
CAS: 88040-23-7
PubChem: 10311
ChEBI: 478164
PDB-CCD: 9WT[PDBj]
NIKKAJI: J39.157C
